Kinetic measurements of one enzymatic reaction
Homo sapiens: aldehyde dehydrogenase (NAD+) (EC 1.2.1.3), ALDH7A1 (P49419). Source: Aldehyde dehydrogenase 7A1 (ALDH7A1) is a novel enzyme involved in cellular defense against hyperosmotic stress (PMID 20207735).
  forward direction; rate law Michaelis-Menten; recombinant; pH 8, 25 °C; Vmax 6.082e-06 ± 3.35e-07 mol s^-1 g^-1, concentration(NAD+) 0.001 M, Km(Nonanal) 2.85e-05 ± 4.8e-06 M, Vmax/Km(Nonanal) 0.2133 l g^-1 s^-1

Reaction: NAD+ + H2O + Nonanal <-> NADH + H+ + Nonanoate (SABIO-RK)
MetaNetX Reaction: MNXR95761